Squalene synthase (ERG9, UniProt P29704)

Organism: Saccharomyces cerevisiae S288C
EC: 2.5.1.21

Function
Catalyzes the condensation of 2 two farnesyl pyrophosphate moieties to form squalene. It is the first committed enzyme of the sterol biosynthesis pathway. Required for the biosynthesis of ergosterol. May also have a regulatory role regulating the flux of isoprene intermediates through the sterol pathway. Squalene synthase is crucial for balancing the incorporation of farnesyl diphosphate (FPP) into sterol and nonsterol isoprene synthesis. ERG9 is also essential for cell growth in yeast.

Reactions catalysed
2 Farnesyl pyrophosphate + NADPH => Squalene + NADP + 2 Pyrophosphate